A drug

Properties:
* Formula: C192H225N75O98P19S19. 19Na
* Exact mass: 6781.2693
* Mol weight: 6785.87
* Type: Antisense oligonucleotide

Efficacy:
* Anti-inflammatory, Translation inhibitor

Targets:
* ICAM1 (CD54) (mRNA)

Pathways of the targets:
* Cell adhesion molecule (CAM) interaction (hsa04514)
* Natural killer cell mediated cytotoxicity (hsa04650)
* Leukocyte transendothelial migration (hsa04670)

Name of this drug: Alicaforsen sodium (USAN)
KEGG drug D02811

Classification:
* Target-based classification of drugs > Cell surface molecules and ligands > Cell adhesion molecules: Ig superfamiy > CAMs > ICAM1 (CD54)

Comment:
* Treatment of steroid dependent Crohn's disease, ulcerative colitis, psoriasis, rheumatoid arthritis, and renal transplant (anti-ICAM-1 antisense)

Cross-references:
* CAS: 331257-52-4
* PubChem: 17396969
